CFT2 (SGD:S000004105)
GO-CAM causal activity model. Organism: Saccharomyces cerevisiae S288C.

Annotated activities:
- CFT2 has RNA binding [direct assay: PMID 9099738]
- CFT2 acts in mRNA processing [direct assay: PMID 11344258]
Other statements:
- CFT2 (part of mRNA cleavage and polyadenylation specificity factor complex) [direct assay: PMID 10523662]